Signal transduction of BII spectrin in tumor
βII spectrin (SPTBN1): biological function and clinical potential in cancer and other diseases. Panyu Yang, et al. Int J Biol Sci. 2021;17(1):32-49. PMC7757025, Figure 3

Signal transduction of βII spectrin in tumor. Loss of Smad4 and βII spectrin was observed in Barrett's esophagus and adenocarcinoma tissue sections. The absence of βII spectrin/Smad4 will interrupt TGF-β signaling, which may activate Notch signaling through the Notch signaling molecule Hes-1. In CD133+ LSCs, TAK1-NFκB signal and TGF-β signaling pathway activated kinase 1 (TAK1; MAP3K7), leading to increased production of metastatic CSCs. Treatment of AML-12 cells with insulin (100 nM) activates the PI3K/Akt pathway, which increases phosphor-Akt expression and nuclear translocation of Smad2, 3 and 4. LY294002 is an inhibitor of PI3K that can completely block Akt phosphorylation and can also reduce βII spectrin, Smad 3 and 4 in the nucleus. βII spectrin is involved in hepatocyte proliferation through the interaction of TGF-β/Smad and PI3K/AKT signalling. PI3K/pAkt signalling activated TGF-β/Smad pathway, and activation of TGF-β/Smad pathway downregulated PI3K/pAkt signallings. CEACAM1-4L can interact with βII spectrin, promote nuclear translocation of Smad3 in advanced HCC. TGF-β signaling pathway upregulates Fancd2 expression mediated by βII spectrin and Smad3, thereby conferring genomic stability. In hepatocellular carcinoma (HCC), TLR4 activates NANOG, NANOG induces IGF2BP3 and YAP1, IGF2BP3 blocks the phosphorylation of SMAD3, YAP1 blocks the nuclear translocation of p-SMAD3. IGF2BP3-mediated activation of AKT phosphorylates YAP1, enhancing YAP1's ability to block nuclear translocation of p-SMAD3. YAP1 may interact with SMAD7, and enhance the inhibitory activity and nuclear translocation of SMAD7 on TGF-β/SMAD3 signaling. By drinking alcohol, inhibiting βII spectrin in liver cancer cells can significantly increase the expression of TLR4. IL6 can activate transcriptional activator 3 (STAT3), βII spectrin prevented the development of HCC by downregulating the expression of signal transducer and STAT3. In pancreatic cancer cell lines, miR-145 induces downregulation of βII spectrin.

Possible Homo sapiens genes, matched automatically to the figure's text: IL6, TLR4, LRP6, LRP5, SMAD3, MIR145, GSK3B, CTNNB1, APC, IGF2BP3, NANOG, YAP1, SMAD7, STAT3, SMAD4, SMAD2, FANCD2, EPCAM, HES1, CDK4, CDH1
